HFD1, Hfd1p (Saccharomyces cerevisiae S288c)
============================================

Lipid-related gene in the LIPID MAPS Proteome Database (LMP006911). Gene ID 855137. UniProt Q04458.

Synonyms: -
Alternate names: Hfd1p
EC Number: 1.2.1.3
Catalytic Activity: An aldehyde + NAD(+) + H(2)O = a carboxylate + NADH.
Function: Catalyzes the oxidation of long-chain aliphatic aldehydes to fatty acids. Responsible for conversion of the sphingosine 1-phosphate (S1P) degradation product hexadecenal to hexadecenoic acid. {ECO:0000269 PubMed:22633490}.
Similarity: Belongs to the aldehyde dehydrogenase family. {ECO:0000305}.
Subcellular Location: Mitochondrion outer membrane {ECO:0000305}; Single-pass membrane protein {ECO:0000305}. Endosome membrane {ECO:0000305}; Single-pass membrane protein {ECO:0000305}. Cytoplasmic granule membrane {ECO:0000305}; Single-pass membrane protein {ECO:0000305}.
GO function: 3-chloroallyl aldehyde dehydrogenase activity (ISS); aldehyde dehydrogenase (NAD) activity (IEA); aldehyde dehydrogenase [NAD(P)+] activity (IEA); carboxylate reductase activity (IMP)
GO process: cellular aldehyde metabolic process (IMP)
GO component: endosome (IEA); integral component of mitochondrial outer membrane (IDA); lipid particle (IDA)
Domains: Aldehyde dehydrogenase N-terminal domain; Aldehyde dehydrogenase NAD(P)-dependent; Aldehyde dehydrogenase domain; Aldehyde dehydrogenase, C-terminal; Aldehyde dehydrogenase, glutamic acid active site; Aldehyde/histidinol dehydrogenase